MRFAP1L1 (Homo sapiens): relations recorded in Comparative Toxicogenomics Database
This database curates links between chemicals and genes. Its gene-to-gene pairs are inferred by rule, often only because both genes are linked to the same chemical, so the cited papers may not show a direct effect.

MRFAP1L1 has its expression controlled by NAT10 [PMID 35877022].
MRFAP1L1 is affected by Lactic Acid [PMID 30851411]; aflatoxin B1 [PMID 27153756]; arsenite(3-) [PMID 23974009]; benzo[a]pyrene [PMID 27901495]; cadmium atom [PMID 35301059]; cobalt dichloride [PMID 19376846]; copper(II) sulfate [PMID 19549813]; cyclosporin A [PMID 25562108]; dicrotophos [PMID 28302478]; doxorubicin [PMID 29803840]; leflunomide [PMID 28988120]; valproic acid [PMID 29154799].